SMY2 (SGD:S000000376)
GO-CAM causal activity model. Organism: Saccharomyces cerevisiae S288C.

Annotated activities:
- SMY2 acts in endoplasmic reticulum to Golgi vesicle-mediated transport [PMID 17973654]
Other statements:
- SMY2 (located in cytoplasm) [PMID 14562095]
- SMY2 (located in cytosol) [PMID 26928762]
- SMY2 (located in endoplasmic reticulum membrane) [PMID 17973654]